Pathway figure: Optimal pathway for benzene production
Paper: RetSynth: determining all optimal and sub-optimal synthetic pathways that facilitate synthesis of target compounds in chassis organisms. Leanne S. Whitmore, et al. BMC Bioinformatics. 2019;20:461. PMC6734243, F5

Caption: Optimal pathway for benzene production. Hybrid pathway including biological and chemical reactions necessary to produce benzene. Red indicates compound targets, magenta indicates native compounds to Escherichia coli K-12 M1655
